L-arginine biosynthesis in Carboxydothermus hydrogenoformans (strain ATCC BAA-161 / DSM 6008 / Z-2901)

Class: Amino-acid biosynthesis

Regulator: Arginine repressor, gene argR (CHY_1981), UniProt Q3AAN4
  Location: Cytoplasm
  Function: Regulates arginine biosynthesis genes.

Sub-pathway: L-arginine from L-ornithine and carbamoyl phosphate
Step 1 of 3: Ornithine carbamoyltransferase, gene argF (CHY_2261), UniProt Q3A9W4, EC 2.1.3.3
  carbamoyl phosphate + L-ornithine = L-citrulline + phosphate + H(+) [RHEA:19513]
  Location: Cytoplasm
  Evidence for the pathway: by sequence model
Step 2 of 3: Argininosuccinate synthase, gene argG (CHY_2260), UniProt Q3A9W5, EC 6.3.4.5
  L-citrulline + L-aspartate + ATP = 2-(N(omega)-L-arginino)succinate + AMP + diphosphate + H(+) [RHEA:10932]
  Location: Cytoplasm
  Evidence for the pathway: by sequence model
Step 3 of 3: Argininosuccinate lyase, gene argH (CHY_2259), UniProt Q3A9W6, EC 4.3.2.1
  2-(N(omega)-L-arginino)succinate = fumarate + L-arginine [RHEA:24020]
  Location: Cytoplasm
  Evidence for the pathway: by sequence model

Sub-pathway: L-ornithine and N-acetyl-L-glutamate from L-glutamate and N(2)-acetyl-L-ornithine (cyclic)
Step 1 of 1: Arginine biosynthesis bifunctional protein ArgJ, gene argJ (CHY_2264), UniProt Q3A9W1, EC 2.3.1.35, 2.3.1.1
  N(2)-acetyl-L-ornithine + L-glutamate = N-acetyl-L-glutamate + L-ornithine [RHEA:15349]
  L-glutamate + acetyl-CoA = N-acetyl-L-glutamate + CoA + H(+) [RHEA:24292]
  Location: Cytoplasm
  Evidence for the pathway: by sequence model

Sub-pathway: N(2)-acetyl-L-ornithine from L-glutamate
Step 1 of 4: Arginine biosynthesis bifunctional protein ArgJ, gene argJ (CHY_2264), UniProt Q3A9W1, EC 2.3.1.35, 2.3.1.1
  N(2)-acetyl-L-ornithine + L-glutamate = N-acetyl-L-glutamate + L-ornithine [RHEA:15349]
  L-glutamate + acetyl-CoA = N-acetyl-L-glutamate + CoA + H(+) [RHEA:24292]
  Location: Cytoplasm
  Function: Catalyzes two activities which are involved in the cyclic version of arginine biosynthesis: the synthesis of N-acetylglutamate from glutamate and acetyl-CoA as the acetyl donor, and of ornithine by transacetylation between N(2)-acetylornithine and glutamate.
  Evidence for the pathway: by sequence model
Step 2 of 4: Acetylglutamate kinase, gene argB (CHY_2263), UniProt Q3A9W2, EC 2.7.2.8
  N-acetyl-L-glutamate + ATP = N-acetyl-L-glutamyl 5-phosphate + ADP [RHEA:14629]
  Location: Cytoplasm
  Function: Catalyzes the ATP-dependent phosphorylation of N-acetyl-L-glutamate.
  Evidence for the pathway: by sequence model
